3-mercaptopyruvate (Homo sapiens): relations recorded in Recon X
These relations were computed from reaction records, so a cited paper may support only one of the underlying steps.

3-mercaptopyruvate is produced from 2-oxoglutarate(2-) [PMID 754189, 7113743, 15189131]; 3-Mercapto-lactic acid [PMID 7054184]; L-cysteine [PMID 754189, 7113743, 15189131].
3-mercaptopyruvate is used to produce 2-oxoglutarate(2-) [PMID 754189, 7113743, 15189131]; 3-Mercapto-lactic acid [PMID 7054184]; L-cysteine [PMID 754189, 7113743, 15189131]; hydroxidodioxidosulfidosulfate(1-) [PMID 851908, 1953758]; pyruvate [PMID 851908, 1953758, 4828222]; thiocyanate [PMID 4828222].
3-mercaptopyruvate reacts with L-glutamate(1-) [PMID 754189, 7113743, 15189131]; hydrogen cyanide [PMID 4828222]; hydrogensulfite [PMID 851908, 1953758].